MNXR185188: protein-glucosylgalactosylhydroxylysine glucosidase

Reaction: (5R)-5-O-(beta-D-galactosyl)-5-hydroxy-L-lysine residue + D-glucose = 1,2-D-Glucosyl-5-D-(galactosyloxy)-L-lysine-procollagen + H2O
Not balanced or not checked.
EC numbers: 3.2.1.107 (protein-glucosylgalactosylhydroxylysine glucosidase)

The same reaction in each source database:
- ModelSEED rxn43494: H2O + 1,2-D-Glucosyl-5-D-(galactosyloxy)-L-lysine-procollagen = D-Glucose + PROCOLLAGEN-5-GALACTOSYLOXY-L-LYSINE
